Reactions and enzymes of one metabolic pathway
1. linoleate + ATP + H+ = linoleyl-AMP + diphosphate
   enzyme:  (EC 6.1)
   note: natural substrates
   ids: MetaCyc RXN-16498
2. linoleyl-[acp] + L-ornithine + ATP = lineolate-L-ornithyl-[acp] + ADP + phosphate + H+
   enzyme:  (EC 6.3.2)
   note: natural substrates
   ids: MetaCyc RXN-16500
3. lineolate-L-ornithyl-[acp] + L-threonine + ATP = linoleoyl-L-ornithyl-L-threonyl-[acp] + ADP + phosphate + H+
   enzyme:  (EC 6.3.2)
   note: natural substrates
   ids: MetaCyc RXN-16501
4. lineolate-L-ornithine-L-threonine-trans-hydroxy-L-proline-3-hydroxy-L-homotyrosyl-[acp] + L-threonine + ATP = lineolate-L-ornithine-L-threonine-trans-hydroxy-L-proline-3-hydroxy-L-homotyrosine-L-threonyl-[acp] + ADP + phosphate + H+
   enzyme:  (EC 6.3.2)
   note: natural substrates
   ids: MetaCyc RXN-16504
5. linoleoyl-L-ornithyl-L-threonyl-[acp] + trans-4-hydroxy-L-proline + ATP = lineolate-L-ornithine-L-threonine-trans-hydroxy-L-prolyl-[acp] + ADP + phosphate + H+
   enzyme:  (EC 6.3.2)
   note: natural substrates
   ids: MetaCyc RXN-16502
6. lineolate-L-ornithine-L-threonine-trans-hydroxy-L-prolyl-[acp] + 3-hydroxy-L-homotyrosine + ATP = lineolate-L-ornithine-L-threonine-trans-hydroxy-L-proline-3-hydroxy-L-homotyrosyl-[acp] + ADP + phosphate + H+
   enzyme:  (EC 6.3.2)
   note: natural substrates
   ids: MetaCyc RXN-16503
7. lineolate-L-ornithine-L-threonine-trans-hydroxy-L-proline-3-hydroxy-L-homotyrosine-L-threonyl-[acp] + 3-hydroxy-4-methyl-L-proline + ATP = lineolate-L-ornithine-L-threonine-trans-hydroxy-L-proline-3-hydroxy-L-homotyrosine-L-threonine-4-methyl-3-hydroxy-prolyl-[acp] + ADP + phosphate + H+
   enzyme:  (EC 6.3.2)
   note: natural substrates
   ids: MetaCyc RXN-16505
8. echinocandin D + NADPH + H+ + dioxygen = echinocandin C + NADP+ + H2O
   enzyme:  (EC 1.14.13)
   note: natural substrates
   ids: MetaCyc RXN-16507
9. echinocandin C + NADPH + H+ + dioxygen = echinocandin B + NADP+ + H2O
   enzyme: no enzyme assigned
   note: natural substrates
   ids: MetaCyc RXN-16508
10. linoleyl-AMP + soluble [acyl-carrier protein] = linoleyl-[acp] + AMP + H+
   enzyme:  (EC 6.1)
   note: natural substrates, generic, protein
   ids: MetaCyc RXN-16499
11. lineolate-L-ornithine-L-threonine-trans-hydroxy-L-proline-3-hydroxy-L-homotyrosine-L-threonine-4-methyl-3-hydroxy-prolyl-[acp] = echinocandin D + soluble [acyl-carrier protein] + H+
   enzyme:  (EC 6.3.2)
   note: natural substrates, generic, protein
   ids: MetaCyc RXN-16506
Gene names in square brackets are Swiss-Prot proteins with that EC number.

Pathway: echinocandin B biosynthesis (MetaCyc pathway; reactions matched in BKMS-react)